A KEGG ortholog group

Name of this ortholog: small nucleolar RNA SNORA27
KEGG ortholog K26333
Symbol: SNORA27, ACA27

[Genes in model organisms]
- Homo sapiens (human): 124900208, 124900226, 124900329, 124900378, SNORA27
- Mus musculus (house mouse): Gm23202
- Rattus norvegicus (rat): Snora27
